Pathway: L-tryptophan biosynthesis
Organism: Idiomarina loihiensis (strain ATCC BAA-735 / DSM 15497 / L2-TR)

Class: Amino-acid biosynthesis

Sub-pathway: L-tryptophan from chorismate
Step 2 of 5: Anthranilate phosphoribosyltransferase, gene trpD (IL1753), UniProt Q5QX82, EC 2.4.2.18
  N-(5-phospho-beta-D-ribosyl)anthranilate + diphosphate = 5-phospho-alpha-D-ribose 1-diphosphate + anthranilate [RHEA:11768]
  Cofactors: Mg(2+)
  Function: Catalyzes the transfer of the phosphoribosyl group of 5-phosphorylribose-1-pyrophosphate (PRPP) to anthranilate to yield N-(5'-phosphoribosyl)-anthranilate (PRA).
  Evidence for the pathway: by sequence model
Step 5 of 5: Tryptophan synthase alpha chain, gene trpA (IL1756), UniProt Q5QX79, EC 4.2.1.20
  (1S,2R)-1-C-(indol-3-yl)glycerol 3-phosphate + L-serine = D-glyceraldehyde 3-phosphate + L-tryptophan + H2O [RHEA:10532]
  Function: The alpha subunit is responsible for the aldol cleavage of indoleglycerol phosphate to indole and glyceraldehyde 3-phosphate.
  Evidence for the pathway: by sequence model
